FCP1 (SGD:S000004890)
GO-CAM causal activity model. Organism: Saccharomyces cerevisiae S288C.

Annotated activities:
- FCP1 acts in regulation of transcription by RNA polymerase II [mutant phenotype: PMID 10445027]
- FCP1 has protein serine/threonine phosphatase activity [direct assay: PMID 10445027]
Other statements:
- FCP1 (located in cytosol) [direct assay: PMID 22932476]
- FCP1 (located in nucleus) [direct assay: PMID 22932476]